MNXR172388: 2-hydroxymethylglutarate dehydrogenase

Reaction: (S)-2-Formylglutarate + NADH = (S)-2-(Hydroxymethyl)glutarate + NAD(+)
Not balanced or not checked.
Compounds:
- (S)-2-Formylglutarate (MNXM1099873; sabiorkM:30406)
- NADH (MNXM10; chebi:57945), C21H27N7O14P2, charge -2, SMILES NC(=O)C1=CN([C@@H]2O[C@H](COP(=O)([O-])OP(=O)([O-])OC[C@H]3O[C@@H](N4C=NC5=C4N=CN=C5N)[C@H](O)[C@@H]3O)[C@@H](O)[C@H]2O)C=CC1
- (S)-2-(Hydroxymethyl)glutarate (MNXM1099874; sabiorkM:30407)
- NAD(+) (MNXM8; chebi:57540), C21H26N7O14P2, charge -1, SMILES NC(=O)C1=CC=C[N+]([C@@H]2O[C@H](COP(=O)([O-])OP(=O)([O-])OC[C@H]3O[C@@H](N4C=NC5=C4N=CN=C5N)[C@H](O)[C@@H]3O)[C@@H](O)[C@H]2O)=C1
EC numbers: 1.1.1.291 (2-hydroxymethylglutarate dehydrogenase)

The same reaction in each source database:
- SABIO-RK 14533: NAD+ + (S)-2-(Hydroxymethyl)glutarate = NADH + H+ + (S)-2-Formylglutarate
